Reaction: NADP+ + Tetrahydrocortisone <-> H+ + NADPH + Dihydrocortisone (SABIO-RK)

Rattus norvegicus: 3alpha-hydroxysteroid dehydrogenase (A-specific) (EC 1.1.1.213).
  - NADP+ + Tetrahydrocortisone => H+ + Dihydrocortisone + NADPH; rate law Michaelis-Menten; pH 7.4; concentration(NADP+) 0 to 0.000125 M, Km(NADP+) 4e-05 M, concentration(Tetrahydrocortisone) 9.56e-05 M